Diclofenac metabolic pathway
Organism: Homo sapiens. WikiPathways WP2491.
Classified as: xenobiotic metabolic pathway; phase I biotransformation pathway via cytochrome P450; disease

CYP metabolism of the diclofenac drug (a NSAID), commonly used to treat pain and inflammatory diseases.

Steps of the pathway (the order is not curated; it follows the arrows of the diagram):
1. diclofenac => 5-hydroxydiclofenac (catalysed by (CYP2C8, CYP2C18, CYP2C19), CYP2B6)
2. diclofenac => 4'-hydroxydiclofenac (catalysed by CYP2C9)
3. diclofenac => 3'-Hydroxydiclofenac (catalysed by CYP2C9)
4. 5-hydroxydiclofenac => 4',5-Dihydroxydiclofenac (catalysed by CYP2C9)
5. 5-hydroxydiclofenac => Metabolite

Gene products (5): CYP2B6, CYP2C8, CYP2C9, CYP2C18, CYP2C19

Small molecules: Metabolite, 5-hydroxydiclofenac, 4'-hydroxydiclofenac, 3'-Hydroxydiclofenac, diclofenac, 4',5-Dihydroxydiclofenac

References:
- Bort R et al. (1999) Hepatic metabolism of diclofenac: role of human CYP in the minor oxidative pathways. Biochem Pharmacol. PMID 10449188